MNXR106567: 3'-phosphoadenylylsulfate:17beta-estradiol 3-sulfotransferase

Reaction: adenosine 3',5'-bisphosphate + 17beta-estradiol 3-sulfate + H(+) = 3'-phosphoadenylyl sulfate + 17beta-estradiol
Mass and charge balanced.
Compounds:
- adenosine 3',5'-bisphosphate (MNXM1103458; chebi:58343), C10H11N5O10P2, charge -4, SMILES NC1=NC=NC2=C1N=CN2[C@@H]1O[C@H](COP(=O)([O-])[O-])[C@@H](OP(=O)([O-])[O-])[C@H]1O
- 17beta-estradiol 3-sulfate (MNXM1371533; chebi:136582), C18H23O5S, charge -1, SMILES C[C@]12CC[C@@H]3C4=CC=C(OS(=O)(=O)[O-])C=C4CC[C@H]3[C@@H]1CC[C@@H]2O
- H(+) (MNXM1; mnx:PROTON), H, charge 1, SMILES [H+]
- 3'-phosphoadenylyl sulfate (MNXM1104555; chebi:58339), C10H11N5O13P2S, charge -4, SMILES NC1=NC=NC2=C1N=CN2[C@@H]1O[C@H](COP(=O)([O-])OS(=O)(=O)[O-])[C@@H](OP(=O)([O-])[O-])[C@H]1O
- 17beta-estradiol (MNXM733896; chebi:16469), C18H24O2, charge 0, SMILES C[C@]12CC[C@@H]3C4=CC=C(O)C=C4CC[C@H]3[C@@H]1CC[C@@H]2O
EC numbers: 2.8.2.15 (steroid sulfotransferase); 2.8.2.2 (alcohol sulfotransferase); 2.8.2.4 (estrone sulfotransferase)

The same reaction in each source database:
- KEGG R00535 (3'-phosphoadenylylsulfate:17beta-estradiol 3-sulfotransferase): 3'-Phosphoadenylyl sulfate + Estradiol-17beta <=> Adenosine 3',5'-bisphosphate + Estradiol-17beta 3-sulfate
- Rhea 52372: 17beta-estradiol + 3'-phosphoadenylyl sulfate = 17beta-estradiol 3-sulfate + adenosine 3',5'-bisphosphate + H(+)
- SABIO-RK 953: 3'-Phosphoadenylyl sulfate + Estradiol-17beta = Adenosine 3',5'-bisphosphate + Estradiol-17beta 3-sulfate
- ModelSEED rxn00385 (3'-Phosphoadenylylsulfate:17beta-estradiol 3-sulfotransferase; R00535): 3-phosphoadenylylsulfate + Estradiol = Adenosine 3-5-bisphosphate + H+ + Estradiol-17beta 3-sulfate
